Type: synthetic organic

Targets:
1. protein kinase D1 [PRKD1] (inhibitor, inhibition, family selective; pIC50 9.0; human; PMID 20442301)
2. protein kinase D2 [PRKD2] (inhibitor, inhibition, family selective; pIC50 8.6; human; PMID 20442301)
3. protein kinase D3 [PRKD3] (inhibitor, inhibition, family selective; pIC50 8.7; human; PMID 20442301)

Ligand: CRT 0066101